Subunit: UNC119
Organism: Homo sapiens

Complexes listed under this subunit:
UNC119 x2, NPHP3 [PDB; PDB:5l7k]
LCK x3, UNC119 x3 [PDB; PDB:6h6a]
GNAT1 x6, UNC119 x6 [PDB; PDB:3rbq]
UNC119 x6 [PDB; PDB:9gkg, PDB:7umo, PDB:3gqq]